Genome polyprotein (UniProt P14337, HMDBP14208)

Organism: Dengue virus 2 Thailand/0168/1979
EC: 3.4.21.91, 3.6.1.15, 3.6.4.13, 2.1.1.56, 2.1.1.57, 2.7.7.48
Specific function: Plays a role in virus budding by binding to the cell membrane and gathering the viral RNA into a nucleocapsid that forms the core of a mature virus particle. During virus entry, may induce genome penetration into the host cytoplasm after hemifusion induced by the surface proteins. Can migrate to the cell nucleus where it modulates host functions. Overcomes the anti-viral effects of host EXOC1 by sequestering and degrading the latter through the proteasome degradation pathway.Inhibits RNA silencing by interfering with host Dicer.Prevents premature fusion activity of envelope proteins in trans-Golgi by binding to envelope protein E at pH6.0. After virion release in extracellular space, gets dissociated from E dimers.Acts as a chaperone for envelope protein E during intracellular virion assembly by masking and inactivating envelope protein E fusion peptide. prM is the only viral peptide matured by host furin in the trans-Golgi network probably to avoid catastrophic activation of the viral fusion activity in acidic Golgi compartment prior to virion release. prM-E cleavage is inefficient, and many virions are only partially matured. These uncleaved prM would play a role in immune evasion.May play a role in virus budding. Exerts cytotoxic effects by activating a mitochondrial apoptotic pathway through M ectodomain. May display a viroporin activity.Binds to host cell surface receptor and mediates fusion between viral and cellular membranes. Envelope protein is synthesized in the endoplasmic reticulum in the form of heterodimer with protein prM. They play a role in virion budding in the ER, and the newly formed immature particle is covered with 60 spikes composed of heterodimer between precursor prM and envelope protein E. The virion is transported to the Golgi apparatus where the low pH causes dissociation of PrM-E heterodimers and formation of E homodimers. prM-E cleavage is inefficient, and many virions are only partially matured. These uncleaved prM would play a role in immune evasion.Involved in immune evasion, pathogenesis and viral replication. Once cleaved off the polyprotein, is targeted to three destinations: the viral replication cycle, the plasma membrane and the extracellular compartment. Essential for viral replication. Required for formation of the replication complex and recruitment of other non-structural proteins to the ER-derived membrane structures. Excreted as a hexameric lipoparticle that plays a role against host immune response. Antagonizing the complement function. Binds to the host macrophages and dendritic cells. Inhibits signal transduction originating from Toll-like receptor 3 (TLR3).Disrupts the host endothelial glycocalyx layer of host pulmonary microvascular endothelial cells, inducing degradation of sialic acid and shedding of heparan sulfate proteoglycans. NS1 induces expression of sialidases, heparanase, and activates cathepsin L, which activates heparanase via enzymatic cleavage. These effects are probably linked to the endothelial hyperpermeability observed in severe dengue disease.Component of the viral RNA replication complex that functions in virion assembly and antagonizes the host immune response.Required cofactor for the serine protease function of NS3. May have membrane-destabilizing activity and form viroporins (By similarity).Displays three enzymatic activities: serine protease, NTPase and RNA helicase. NS3 serine protease, in association with NS2B, performs its autocleavage and cleaves the polyprotein at dibasic sites in the cytoplasm: C-prM, NS2A-NS2B, NS2B-NS3, NS3-NS4A, NS4A-2K and NS4B-NS5. NS3 RNA helicase binds RNA and unwinds dsRNA in the 3' to 5' direction.Regulates the ATPase activity of the NS3 helicase activity. NS4A allows NS3 helicase to conserve energy during unwinding. Plays a role in the inhibition of the host innate immune response. Interacts with host MAVS and thereby prevents the interaction between DDX58 and MAVS. In turn, IFN-beta production is impaired. Interacts with host AUP1 which mediates induction of lipophagy in host cells and facilitates production of virus progeny particles (By similarity).Functions as a signal peptide for NS4B and is required for the interferon antagonism activity of the latter.Induces the formation of ER-derived membrane vesicles where the viral replication takes place. Inhibits interferon (IFN)-induced host STAT1 phosphorylation and nuclear translocation, thereby preventing the establishment of cellular antiviral state by blocking the IFN-alpha/beta pathway.Replicates the viral (+) and (-) RNA genome, and performs the capping of genomes in the cytoplasm. NS5 methylates viral RNA cap at guanine N-7 and ribose 2'-O positions. Besides its role in RNA genome replication, also prevents the establishment of cellular antiviral state by blocking the interferon-alpha/beta (IFN-alpha/beta) signaling pathway. Inhibits host TYK2 and STAT2 phosphorylation, thereby preventing activation of JAK-STAT signaling pathway (By similarity). May reduce immune responses by preventing the recruitment of the host PAF1 complex to interferon-responsive genes (By similarity).
Domains: FtsJ (PF01728), Flavi_DEAD (PF07652), Flavi_capsid (PF01003), Flavi_glycop_C (PF02832), Flavi_glycoprot (PF00869), Flavi_M (PF01004), Flavi_NS1 (PF00948), Flavi_NS2A (PF01005), Flavi_NS2B (PF01002), Flavi_NS4A (PF01350), Flavi_NS4B (PF01349), Flavi_NS5 (PF00972), Flavi_propep (PF01570), Peptidase_S7 (PF00949)

Gene Ontology
Biological process: viral RNA genome replication; suppression by virus of host type I interferon-mediated signaling pathway; fusion of virus membrane with host endosome membrane; clathrin-dependent endocytosis of virus by host cell; induction by virus of host autophagy; protein oligomerization; pore formation by virus in membrane of host cell; suppression by virus of host MAVS activity; suppression by virus of host STAT2 activity; suppression by virus of host TYK2 activity; virion attachment to host cell
Cellular component: integral to membrane of host cell; host cell perinuclear region of cytoplasm; host cell mitochondrion; virion membrane; host cell endoplasmic reticulum membrane; host cell nucleus; integral to membrane; viral capsid; extracellular region; viral envelope
Molecular function: protein dimerization activity; metal ion binding; ATP binding; RNA helicase activity; double-stranded RNA binding; nucleoside-triphosphatase activity; mRNA (guanine-N7-)-methyltransferase activity; mRNA (nucleoside-2'-O-)-methyltransferase activity; structural molecule activity; RNA-directed RNA polymerase activity; ion channel activity; serine-type endopeptidase activity

References
PMID 2587234, PMID 16528037, PMID 14528291, PMID 18369147